GAL3ST1 (Homo sapiens): relations recorded in Comparative Toxicogenomics Database
Gene-to-gene relations here were derived automatically, often by joining two papers through a shared chemical. They need not mean that one gene acts on the other.

GAL3ST1 changes the state of MAP1LC3B [PMID 23880069].
GAL3ST1 is affected by 1-chloro-2,4-dinitrobenzene [PMID 19527780]; 2,3,7,8-tetrachlorodibenzodioxine [PMID 20106945, 21632981]; BKM120 [PMID 36139627]; N(alpha)-methyl-L-tryptophan [PMID 31054353]; acrolein [PMID 19527780]; amphotericin B [PMID 28534445]; aristolochic acid A [PMID 33212167]; benzo[a]pyrene [PMID 27901495]; bisphenol A [PMID 31601247]; butanal [PMID 26079696]; cisplatin [PMID 27392435]; copper(II) sulfate [PMID 19549813]; dicrotophos [PMID 28302478]; dioxygen [PMID 23880069]; fulvestrant [PMID 31601247]; gemcitabine [PMID 17039268]; gold molecular entity [PMID 34973136]; hydrogen peroxide [PMID 20044591]; menadione [PMID 20044591]; methyl salicylate [PMID 19527780]; paracetamol [PMID 22230336, 26690555]; perfluorobutyric acid [PMID 36251517]; perfluorooctanoic acid [PMID 36251517]; propanal [PMID 26079696]; quercetin [PMID 21632981].
GAL3ST1 is affected by silicon dioxide [PMID 25895662]; sotorasib [PMID 36139627]; trametinib [PMID 36139627]; triclosan [PMID 30510588]; valproic acid [PMID 29154799].